MNXR206677: reaction in the MetaNetX namespace

Reaction: acetyl-CoA + 3-oxo-10(R)-hydroxy-octadeca-6E,8E,12Z-trienoyl-CoA = 3,5-dioxo-12(R)-hydroxy-eicosa-8E,10E,14Z-trienoyl-CoA + CoA
Mass and charge balanced.
Compounds:
- acetyl-CoA (MNXM1104266; chebi:57288), C23H34N7O17P3S, charge -4, SMILES CC(=O)SCCNC(=O)CCNC(=O)[C@H](O)C(C)(C)COP(=O)([O-])OP(=O)([O-])OC[C@H]1O[C@@H](N2C=NC3=C2N=CN=C3N)[C@H](O)[C@@H]1OP(=O)([O-])[O-]
- 3-oxo-10(R)-hydroxy-octadeca-6E,8E,12Z-trienoyl-CoA (MNXM1560395; vmhM:CE5346), C39H58N7O19P3S, charge -4, SMILES CCCCC/C=C/C[C@@H](O)/C=C/C=C/CCC(=O)CC(=O)SCCN=C([O-])CCN=C([O-])[C@@H](O)C(C)(C)COP(=O)(O)OP(=O)(O)OC[C@@H]1O[C@H](N2C=NC3=C(N)N=CN=C32)[C@@H](O)[C@H]1OP(=O)([O-])[O-]
- 3,5-dioxo-12(R)-hydroxy-eicosa-8E,10E,14Z-trienoyl-CoA (MNXM1560394; vmhM:CE5345), C41H60N7O20P3S, charge -4, SMILES CCCCC/C=C/C[C@H](O)/C=C/C=C/CCC(=O)CC(=O)CC(=O)SCCN=C([O-])CCN=C([O-])[C@@H](O)C(C)(C)COP(=O)(O)OP(=O)(O)OC[C@@H]1O[C@H](N2C=NC3=C(N)N=CN=C32)[C@@H](O)[C@H]1OP(=O)([O-])[O-]
- CoA (MNXM727276; chebi:57287), C21H32N7O16P3S, charge -4, SMILES CC(C)(COP(=O)([O-])OP(=O)([O-])OC[C@H]1O[C@@H](N2C=NC3=C2N=CN=C3N)[C@H](O)[C@@H]1OP(=O)([O-])[O-])[C@@H](O)C(=O)NCCC(=O)NCCS

The same reaction in each source database:
- VMH RE3336M: Coenzyme A + 3,5-dioxo-12(R)-hydroxy-eicosa-8E,10E,14Z-trienoyl-CoA => Acetyl-CoA + 3-oxo-10(R)-hydroxy-octadeca-6E,8E,12Z-trienoyl-CoA
- VMH RE3336X: Coenzyme A + 3,5-dioxo-12(R)-hydroxy-eicosa-8E,10E,14Z-trienoyl-CoA => Acetyl-CoA + 3-oxo-10(R)-hydroxy-octadeca-6E,8E,12Z-trienoyl-CoA
